Regulon: NsrR regulon
Species: Vibrio fischeri ES114
Database: CollecTF
Regulator gene: Q5E2D6, nitric oxide-sensing transcriptional repressor NsrR

Repressed targets (1):
- VF_RS03015 (VF_0578), alternative oxidase: site TTAATTAAAGGTGTATTTTAAATGCAACTTTAATTAA at NC_006840.2:630305-630341, Beta-gal reporter assay, Site directed mutagenesis, PMID 20487270
